Schematic illustration of ligand-dependent transcriptional controls by nuclear receptors
Nuclear Receptors in Bone Physiology and Diseases. Yuuki Imai, et al. Physiol Rev. 2013 Apr;93(2):481-523. PMC3768103, F3

Schematic illustration of ligand-dependent transcriptional controls by nuclear receptors. Ligand binding induces dimerization and nuclear translocation of NR dimers. NRs recognize and bind specific DNA element sequences in the target gene regulatory regions to control the transcription of targets genes. Liganded NRs associate with transcriptional coregulator complexes. The transcriptional activity of NRs is modulated through various posttranslational protein modifications (for example, shown phosphorylation and ubiquitination) in response to the signals from activated cell membrane receptors. The transcripts (mRNA or miRNA) of target genes exert biological actions as downstream factors of the NR-mediated signaling pathway.
